Pathway: S-adenosylmethioninamine biosynthesis
Organism: Leptospira interrogans serogroup Icterohaemorrhagiae serovar copenhageni (strain Fiocruz L1-130)

Class: Amine and polyamine biosynthesis

Sub-pathway: S-adenosylmethioninamine from S-adenosyl-L-methionine
Step 1 of 1: S-adenosylmethionine decarboxylase proenzyme, gene speH (LIC_20239), UniProt Q75FF4, EC 4.1.1.50
  S-adenosyl-L-methionine + H(+) = S-adenosyl 3-(methylsulfanyl)propylamine + CO2 [RHEA:15981]
  Cofactors: pyruvate
  Evidence for the pathway: by sequence model
